CACNA1I: pathway-derived functional interactions
Reactome functional interaction network. Organism: Homo sapiens.

- CACNA1I is functionally linked, without direction, to [same complex, shared input] NCAM1.